Pathway: pyruvate fermentation to lactate
Organism: Lactobacillus delbrueckii subsp. bulgaricus (strain ATCC BAA-365 / Lb-18)

Class: Fermentation

Sub-pathway: (S)-lactate from pyruvate
Step 1 of 1: L-lactate dehydrogenase, gene ldh (LBUL_0100), UniProt Q04CN9, EC 1.1.1.27
  (S)-lactate + NAD(+) = pyruvate + NADH + H(+) [RHEA:23444]
  Location: Cytoplasm
  Evidence for the pathway: by sequence model
